A compound

## Properties
Formula: C8H17NO12P2
Exact mass: 381.0226
Mol weight: 381.1676

The compound described above: N-Acetyl-D-glucosamine 1,6-bisphosphate
KEGG compound C04461
Also called: N-Acetyl-alpha-D-glucosamine 1,6-bisphosphate

## Cross-references
PubChem: 7086
ChEBI: 27465
NIKKAJI: J2.751.155D
